MNXR134028: reaction in the MetaNetX namespace

Reaction: N-Succinyl-L-valine (MNXM164984) + H2O (WATER) = L-valine (MNXM199) + succinate (MNXM25)
Not balanced or not checked.
Compounds:
- N-Succinyl-L-valine (MNXM164984; sabiorkM:24560), C9H13NO4, charge 0, SMILES CC(C)[C@@H](C(=O)O)N1C(=O)CCC1=O
- H2O (WATER; mnx:WATER), H2O, charge 0, SMILES [H]O[H]
- L-valine (MNXM199; chebi:57762), C5H11NO2, charge 0, SMILES CC(C)[C@H]([NH3+])C(=O)[O-]
- succinate (MNXM25; chebi:30031), C4H4O4, charge -2, SMILES O=C([O-])CCC(=O)[O-]
EC numbers: 3.5.1

The same reaction in each source database:
- SABIO-RK 9818: H2O + N-Succinyl-L-valine = L-Valine + Succinate
